Relations of Homo sapiens ZBTB22 in Comparative Toxicogenomics Database, through Pathway Commons
Gene-to-gene relations here were derived automatically, often by joining two papers through a shared chemical. They need not mean that one gene acts on the other.

ZBTB22 has its expression controlled by NOG [PMID 27188386].
ZBTB22 is affected by (+)-catechin [PMID 24763279]; 17beta-estradiol [PMID 22574217]; Arsenic [PMID 25304211]; CGP 52608 [PMID 28238834]; FR900359 [PMID 37730182]; Resveratrol [PMID 23557933]; acrolein [PMID 32699268]; alpha-pinene [PMID 32699268]; aristolochic acid A [PMID 33212167]; atrazine [PMID 22378314, 25929836]; benzo[a]pyrene [PMID 27901495]; dorsomorphin [PMID 27188386]; niclosamide [PMID 36318118]; ozone [PMID 32699268]; tamoxifen [PMID 15590111]; urethane [PMID 28818685]; valproic acid [PMID 23179753, 25979313, 26272509, 27188386]; volatile organic compound [PMID 32699268].
ZBTB22 is in a complex with RORA.